a 1,3-diacylglycerol + H2O = a 1-acylglycerol + a fatty acid + H(+)
Rhea reaction RHEA:78019

Left side:
- a 1,3-diacylglycerol [1,3-diglyceride]: CHEBI:47777; formula C5H6O5R2, charge 0; SMILES [1*]C(=O)OCC(O)COC([2*])=O
- H2O [water]: CHEBI:15377; formula H2O, charge 0; SMILES O
Right side:
- a 1-acylglycerol [1-monoglyceride]: CHEBI:35759; formula C4H7O4R, charge 0; SMILES *C(=O)OCC(O)CO
- a fatty acid [fatty acid anion]: CHEBI:28868; formula CO2R, charge -1; SMILES *C(=O)[O-]
- H(+) [hydron]: CHEBI:15378; formula H, charge 1; SMILES [H+]
Reaction SMILES (left to right): [1*]C(=O)OCC(O)COC([2*])=O.[H]O[H]>>*C(=O)OCC(O)CO.*C(=O)[O-].[H+]
Status: approved, chemically balanced.
Gene Ontology function: GO:0120516 diacylglycerol lipase activity
Specific form of: a diacylglycerol + H2O = a monoacylglycerol + a fatty acid + H(+) (RHEA:32731)
General form of 3 reaction(s):
- 1,3-di-(9Z-octadecenoyl)-glycerol + H2O = 1-(9Z-octadecenoyl)-glycerol + (9Z)-octadecenoate + H(+) (RHEA:39939)
- a 1,3-diacylglycerol + H2O = a 3-acyl-sn-glycerol + a fatty acid + H(+) (RHEA:44876)
- a 1,3-diacylglycerol + H2O = a 1-acyl-sn-glycerol + a fatty acid + H(+) (RHEA:78147)

Enzymes curated in Swiss-Prot (6 proteins, 4 organisms):
- Homo sapiens (Human): DDHD2, Triacylglycerol hydrolase DDHD2 (O94830; physiological direction left-to-right; by similarity); LIPA, Lysosomal acid lipase/cholesteryl ester hydrolase (P38571; physiological direction left-to-right; experimental; PMID:7204383)
- Mus musculus (Mouse): Ddhd2, Triacylglycerol hydrolase DDHD2 (Q80Y98; physiological direction left-to-right; experimental; PMID:37832604); Lipa, Lysosomal acid lipase/cholesteryl ester hydrolase (Q9Z0M5; physiological direction left-to-right; by similarity)
- Macaca fascicularis (Crab-eating macaque) (Cynomolgus monkey): LIPA, Lysosomal acid lipase/cholesteryl ester hydrolase (Q4R4S5; physiological direction left-to-right; by similarity)
- Rattus norvegicus (Rat): Lipa, Lysosomal acid lipase/cholesteryl ester hydrolase (Q64194; physiological direction left-to-right; by similarity)

Literature: PMID:23066022
